Ortholog: glycolaldehyde reductase
KEGG ortholog K26209
EC: 1.1.1.-

Reactions catalysed:
  Ethylene glycol + NAD+ <=> Glycolaldehyde + NADH + H+ (R01781)

Pathways:
  Glyoxylate and dicarboxylate metabolism (map00630)
  Microbial metabolism in diverse environments (map01120)
